Organism: Homo sapiens
EC: 1.14.11.7
Location: Secreted; extracellular space; Endoplasmic reticulum; extracellular matrix
General function: Involved in oxidoreductase activity
Specific function: Basement membrane-associated chondroitin sulfate proteoglycan (CSPG). Has prolyl 3-hydroxylase activity catalyzing the post-translational formation of 3-hydroxyproline in -Xaa-Pro-Gly- sequences in collagens, especially types IV and V. May be involved in the secretory pathway of cells. Has growth suppressive activity in fibroblasts.
Domains: 2OG-FeII_Oxy (PF03171)

Reactions:
L-proline-[procollagen] + Oxoglutaric acid + Oxygen = trans-3-hydroxy-L-proline-[procollagen] + Succinic acid + CO(2) (experimental data)

Associated metabolites:
Fe2+; 3-Hydroxy-L-proline; Succinic acid (PMID 17139284, 17016423); L-Proline (PMID 17139284, 17016423); Ascorbic acid (PMID 17139284, 17016423); Oxoglutaric acid; Oxygen; 3-Hydroxyproline; Prolyl

Gene Ontology:
Biological process: collagen fibril organization; extracellular matrix organization; negative regulation of cell proliferation; cell growth; regulation of ossification
Cellular component: proteinaceous extracellular matrix; endoplasmic reticulum lumen; nucleus
Function: binding; catalytic activity; metal ion binding; l-ascorbic acid binding; transition metal ion binding; vitamin binding; cation binding; oxidoreductase activity; iron ion binding; ion binding; oxidoreductase activity, acting on paired donors, with incorporation or reduction of molecular oxygen
Molecular function: procollagen-proline 3-dioxygenase activity; L-ascorbic acid binding; oxidoreductase activity, acting on single donors with incorporation of molecular oxygen, incorporation of two atoms of oxygen; iron ion binding
Process: oxidation reduction; metabolic process

References:
PMID 19159218, PMID 14702039, PMID 15489334, PMID 16303743, PMID 10951563, PMID 17277775

Protein: Prolyl 3-hydroxylase 1 (gene LEPRE1, UniProt Q32P28, HMDBP08681, locus 1p34.1); also called Growth suppressor 1, Leprecan-1, Leucine- and proline-enriched proteoglycan 1